Antagonism, Estrogen receptor leads to inhibition, EKR1/2 signaling pathway
Key event relationship 3120, AOP-Wiki
Upstream event: Antagonism, Estrogen receptor
Downstream event: inhibition, EKR1/2 signaling pathway

Part of:
- Estrogen antagonism leading to increased risk of autism-like behavior (AOP 522)